One subsystem of iSSON_1240, a genome-scale metabolic model of Shigella sonnei Ss046: 8 reactions and 9 genes.

reaction | equation | compartment | EC | gene rule | PMID
Isocitrate lyase | Isocitrate => Glyoxylate + Succinate | cytosol | 4.1.3.1 | aceA | -
Malate synthase | Acetyl-CoA + Glyoxylate + H2O => Coenzyme A + H+ + L-Malate | cytosol | 2.3.3.9 | aceB | -
Malic enzyme (NAD) | L-Malate + Nicotinamide adenine dinucleotide => CO2 + Nicotinamide adenine dinucleotide - reduced + Pyruvate | cytosol | 1.1.1.38, 1.1.1.39 | sfcA | -
Malic enzyme (NADP) | L-Malate + Nicotinamide adenine dinucleotide phosphate => CO2 + Nicotinamide adenine dinucleotide phosphate - reduced + Pyruvate | cytosol | 1.1.1.40 | SSON_2543 | -
Inorganic triphosphatase | H2O + Inorganic triphosphate => H+ + Phosphate + Diphosphate | cytosol | 3.6.1.25 | ppx or surE | -
Inorganic diphosphatase | H2O + Diphosphate => H+ + 2 Phosphate | cytosol | 3.6.1.1 | surE or ppa or ppx | -
Phosphoenolpyruvate carboxylase | CO2 + H2O + Phosphoenolpyruvate => H+ + Oxaloacetate + Phosphate | cytosol | 4.1.1.31 | ppc | -
Phosphoenolpyruvate carboxykinase | ATP + Oxaloacetate => ADP + CO2 + Phosphoenolpyruvate | cytosol | 4.1.1.49 | pckA | -

Subsystem: Anaplerotic Reactions